Camkk1 (MGI:MGI:1891766)
Organism: Mus musculus
Type: Gene Ontology causal activity model

Annotated activities:
- Camkk1 has calcium/calmodulin-dependent protein kinase activity [PMID 10560916]